ochratoxin A biosynthetic gene cluster (FunBGCs FBGC00125)

Organism: Aspergillus carbonarius ITEM 5010
Core enzymes: HR-PKS, NRPS

Genes, in cluster order
- otaD (AUS29481.1): FAD-dependent halogenase OtaD
- otaR1 (AUS29482.1): transcription factor OtaR1
- otaC (AUS29483.1): cytochrome P450 monooxygenase OtaC
- otaB (AUS29484.1): nonribosomal peptide synthetase OtaB
- otaY: probable cyclase OtaY
- otaA (AUS29485.1): polyketide synthase OtaA

References: PMID 29324288, doi:10.1016/j.ijfoodmicro.2017.12.028